yhjC
Escherichia coli K-12 MG1655, RegulonDB 14.5

Location: 3672414-3673313, forward strand
Promoter sequences: the transcription start is the capital letter

Genes in order:
1. rcdB (b3521): putative DNA-binding transcriptional regulator YhjC

Transcription units:
- rcdB, from promoter yhjCp (sigma54), start -278 from rcdB, sequence aaaacaattttgaggatttccttatattggtggttagtacgcatgcaattaaaaatgaaaTtccgcgaccacaagccaaaa; activated by PhoB-phosphorylated. Weak evidence.
